Oliveira2005 - Genome-scale metabolic network of Lactococcus lactis (iAO358) (BioModels MODEL1507180014): Reactions with no subsystem (part 2 of 2)
Organism: Lactococcus lactis
525 reactions.

reaction | equation | compartment | EC | gene rule | PMID
acpD | acyl-carrier protein + H2O <-> pantetheine 4'-phosphate | cytoplasm | - | - | -
ydiD | acyl-carrier protein + H2O <-> pantetheine 4'-phosphate | cytoplasm | - | - | -
acpS | CoA <-> acyl-carrier protein + adenosine 3',5'-bisphosphate | cytoplasm | - | - | -
unk | adenosine 3',5'-bisphosphate -> AMP + phosphate | cytoplasm | - | - | -
ilvC | H(+) + 2-acetolactate + NADPH <-> 2,3-dihydroxy-3-methylbutanoate + NADP(+) | cytoplasm | - | - | -
ilvD | 2,3-dihydroxy-3-methylbutanoate -> H2O + 3-methyl-2-oxobutanoate | cytoplasm | - | - | -
proA | H(+) + L-gamma-glutamyl 5-phosphate + NADPH <-> L-glutamate 5-semialdehyde + NADP(+) + phosphate | cytoplasm | - | - | -
chem | L-glutamate 5-semialdehyde <-> 1-pyrroline-5-carboxylate | cytoplasm | - | - | -
proC | 1-pyrroline-5-carboxylate + H(+) + NADPH <-> L-proline + NADP(+) | cytoplasm | - | - | -
aroE | H(+) + NADPH + 5-dehydroshikimate <-> NADP(+) + shikimate | cytoplasm | - | - | -
rmlC | dTDP-4-dehydro-6-deoxy-L-mannose + H(+) + NADPH <-> dTDP-rhamnose + NADP(+) | cytoplasm | - | - | -
bPOLYS | 5.6 dTDP-rhamnose + UDP-galactose + 5.5 UDP-glucose -> 5.6 dTDP + POLYS + 6.5 UDP | cytoplasm | - | - | -
tmk | ATP + dTMP <-> ADP + dTDP | cytoplasm | - | - | -
yeaB | ATP + dTMP <-> ADP + dTDP | cytoplasm | - | - | -
TDPk | ATP + dTDP <-> ADP + dTTP | cytoplasm | - | - | -
rmlA | D-glucose 1-phosphate + dTTP <-> diphosphate + dTDP-glucose | cytoplasm | - | - | -
rmlB | dTDP-glucose -> dTDP-4-dehydro-6-deoxy-D-glucose + H2O | cytoplasm | - | - | -
cpsM | dTDP-4-dehydro-6-deoxy-D-glucose -> dTDP-4-dehydro-6-deoxy-L-mannose | cytoplasm | - | - | -
gpdA | glycerone phosphate + H(+) + NADPH <-> glycerol 3-phosphate + NADP(+) | cytoplasm | - | - | -
unk | 0.1341 11,12-methylene-octadecanoyl-[acp] + glycerol 3-phosphate + 0.2941 hexadecanoyl-[acp] + 0.027 hexadecenoyl-[acp] + 0.0913 myristoyl-[acp] + 0.0116 octadecanoyl-[acp] + 0.4359 octadecenoyl-[acp] + 0.0061 tetradecenoyl-[acp] -> acyl-carrier protein + acylglycerol 3-phosphate | cytoplasm | - | - | -
cdsA | acylglycerol 3-phosphate + CTP <-> CDP-acylglycerol + diphosphate | cytoplasm | - | - | -
pgsA | CDP-acylglycerol + glycerol 3-phosphate <-> CMP + lysophosphatidylglycerol 1-phosphate | cytoplasm | - | - | -
unk | H2O + lysophosphatidylglycerol 1-phosphate -> lysophosphatidylglycerol + phosphate | cytoplasm | - | - | -
LIPass | 42.5 cardiolipin + 30.3 diglucosyl diacylglycerol + 4.3 lysophosphatidylglycerol + 4 monoglucosyl diacylglycerol + 18.9 phosphatidylglycerol -> 100 LIP | cytoplasm | - | - | -
unk | 0.2682 11,12-methylene-octadecanoyl-[acp] + glycerol 3-phosphate + 0.5883 hexadecanoyl-[acp] + 0.0539 hexadecenoyl-[acp] + 0.1825 myristoyl-[acp] + 0.0231 octadecanoyl-[acp] + 0.8718 octadecenoyl-[acp] + 0.0121 tetradecenoyl-[acp] -> 2 acyl-carrier protein + diacylglycerol 3-phosphate | cytoplasm | - | - | -
cdsA | CTP + diacylglycerol 3-phosphate <-> CDP-diacylglycerol + diphosphate | cytoplasm | - | - | -
pgsA | CDP-diacylglycerol + glycerol 3-phosphate <-> CMP + 3-phosphatidylglycerol 1-phosphate | cytoplasm | - | - | -
unk | H2O + 3-phosphatidylglycerol 1-phosphate -> phosphate + phosphatidylglycerol | cytoplasm | - | - | -
clsB | 2 phosphatidylglycerol <-> cardiolipin + glycerol | cytoplasm | - | - | -
clsA | 2 phosphatidylglycerol <-> cardiolipin + glycerol | cytoplasm | - | - | -
glpK | ATP + glycerol -> ADP + glycerol 3-phosphate | cytoplasm | - | - | -
lump | glycerol 3-phosphate + 15 H2O + 15 phosphatidylglycerol -> (glycerol phosphate)(16) + 15 diacylglycerol | cytoplasm | - | - | -
dgkA | ATP + diacylglycerol -> ADP + diacylglycerol 3-phosphate | cytoplasm | - | - | -
unk | diacylglycerol 3-phosphate + H2O -> diacylglycerol + phosphate | cytoplasm | - | - | -
unk | diacylglycerol + UDP-glucose -> monoglucosyl diacylglycerol + UDP | cytoplasm | - | - | -
unk | monoglucosyl diacylglycerol + UDP-glucose -> diglucosyl diacylglycerol + UDP | cytoplasm | - | - | -
tagD2 | CTP + glycerol 3-phosphate -> CDP-glycerol + diphosphate | cytoplasm | - | - | -
tagD1 | CTP + glycerol 3-phosphate -> CDP-glycerol + diphosphate | cytoplasm | - | - | -
unk | H2O + NADP(+) -> NAD(+) + phosphate | cytoplasm | - | - | -
ppnK | ATP + NAD(+) -> ADP + NADP(+) | cytoplasm | - | - | -
panE | NADP(+) + (R)-pantoate <-> NADPH + 2-dehydropantoate | cytoplasm | - | - | -
dfrA | folate + H(+) + NADPH <-> dihydrofolate + NADP(+) | cytoplasm | - | - | -
thyA | dUMP + 5,10-methylenetetrahydrofolate <-> dihydrofolate + dTMP | cytoplasm | - | - | -
dfrA | dihydrofolate + H(+) + NADPH -> NADP(+) + tetrahydrofolate | cytoplasm | - | - | -
folD | NADP(+) + 5,10-methylenetetrahydrofolate <-> NADPH + 5,10-methenyltetrahydrofolate | cytoplasm | - | - | -
folD | H2O + 5,10-methenyltetrahydrofolate <-> 10-formyltetrahydrofolate | cytoplasm | - | - | -
purN | 10-formyltetrahydrofolate + 5'-phosphoribosylglycinamide -> tetrahydrofolate + 5'-phosphoribosylformylglycinamide | cytoplasm | - | - | -
fhs | ATP + formate + tetrahydrofolate <-> ADP + 10-formyltetrahydrofolate + phosphate | cytoplasm | - | - | -
purL | ATP + H2O + L-glutamine + 5'-phosphoribosylformylglycinamide -> ADP + L-glutamate + phosphate + 5'-phosphoribosylformylglycinamidine | cytoplasm | - | - | -
argJ | L-glutamate + N2-acetyl-L-ornithine -> L-ornithine + N-acetyl-L-glutamate | cytoplasm | - | - | -
proB | ATP + L-glutamate -> ADP + L-gamma-glutamyl 5-phosphate | cytoplasm | - | - | -
hisC | L-glutamate + 3-(imidazol-4-yl)-2-oxopropyl phosphate <-> L-histidinol-phosphate + 2-oxoglutarate | cytoplasm | - | - | -
hisK | H2O + L-histidinol-phosphate -> L-histidinol + phosphate | cytoplasm | - | - | -
menD | isochorismate + 2-oxoglutarate -> CO2 + pyruvate + 2-succinyl-6-hydroxy-2,4-cyclohexadiene-1-carboxylate | cytoplasm | - | - | -
ilvN | 2 pyruvate -> CO2 + 2-acetolactate | cytoplasm | - | - | -
dapA | L-aspartate 4-semialdehyde + pyruvate -> 2,3-dihydrodipicolinate + 2 H2O | cytoplasm | - | - | -
dapB | 2,3-dihydrodipicolinate + H(+) + NADPH -> 2,3,4,5-tetrahydropyridine-2-carboxylate + NADP(+) | cytoplasm | - | - | -
ychH | 2,3,4,5-tetrahydropyridine-2-carboxylate + succinyl-CoA -> CoA + N-succinyl-L-2-amino-6-oxoheptanedioate | cytoplasm | - | - | -
menC | 2-succinyl-6-hydroxy-2,4-cyclohexadiene-1-carboxylate -> H2O + 2-succinylbenzoate | cytoplasm | - | - | -
menE | ATP + CoA + 2-succinylbenzoate -> AMP + diphosphate + 2-succinylbenzoyl-CoA | cytoplasm | - | - | -
menB | 2-succinylbenzoyl-CoA -> CoA + 1,4-dihydroxy-2-naphthoate | cytoplasm | - | - | -
menA | 1,4-dihydroxy-2-naphthoate + trans-heptaprenyl diphosphate -> CO2 + diphosphate + 2-demethyl menaquinone | cytoplasm | - | - | -
murI | L-glutamate <-> D-glutamate | cytoplasm | - | - | -
folC | ATP + dihydropteroate + L-glutamate -> ADP + dihydrofolate + phosphate | cytoplasm | - | - | -
purM | ATP + 5'-phosphoribosylformylglycinamidine -> ADP + 1-(5-phosphoribosyl)-5-aminoimidazole + phosphate | cytoplasm | - | - | -
purE | CO2 + 1-(5-phosphoribosyl)-5-aminoimidazole <-> 1-(5-phosphoribosyl)-5-amino-4-imidazolecarboxylate | cytoplasm | - | - | -
purK | CO2 + 1-(5-phosphoribosyl)-5-aminoimidazole <-> 1-(5-phosphoribosyl)-5-amino-4-imidazolecarboxylate | cytoplasm | - | - | -
purC | ATP + 1-(5-phosphoribosyl)-5-amino-4-imidazolecarboxylate + L-aspartate <-> ADP + 1-(5-phosphoribosyl)-4-(N-succino-carboxamide)- 5-aminoimidazole + phosphate | cytoplasm | - | - | -
purQ | ATP + H2O + L-glutamine + 5'-phosphoribosylformylglycinamide -> ADP + L-glutamate + phosphate + 5'-phosphoribosylformylglycinamidine | cytoplasm | - | - | -
nucA | dTMP + H2O -> phosphate + thymidine | cytoplasm | - | - | -
yfiG | ATP + thymidine -> ADP + dTMP | cytoplasm | - | - | -
DNAass | 137.2 ATP + 32.3 dAMP + 17.7 dCMP + 17.7 dGMP + 32.3 dTMP -> 137.2 ADP + 100 DNA + 137.2 phosphate | cytoplasm | - | - | -
DNAass | 137.2 ATP + 32.3 dAMP + 17.7 dCMP + 17.7 dGMP + 32.3 dTMP -> 137.2 ADP + 100 diphosphate + 100 DNA + 137.2 phosphate | cytoplasm | - | - | -
aroK | ATP + H(+) + shikimate -> ADP + 3-phosphoshikimate | cytoplasm | - | - | -
aroA | phosphoenolpyruvate + 3-phosphoshikimate <-> phosphate + 5-O-(1-carboxyvinyl)-3-phosphoshikimate | cytoplasm | - | - | -
aroC | 5-O-(1-carboxyvinyl)-3-phosphoshikimate -> chorismate + phosphate | cytoplasm | - | - | -
trpE | chorismate + NH3 -> anthranilate + pyruvate | cytoplasm | - | - | -
trpD | anthranilate + 5-phospho-alpha-D-ribose 1-diphosphate <-> diphosphate + N-(5-phospho-beta-D-ribosyl)-anthranilate | cytoplasm | - | - | -
trpF | N-(5-phospho-beta-D-ribosyl)-anthranilate -> 1-(2-carboxyphenylamino)-1-deoxy-D-ribulose 5-phosphate | cytoplasm | - | - | -
trpC | 1-(2-carboxyphenylamino)-1-deoxy-D-ribulose 5-phosphate -> CO2 + 1-(indol-3-yl)glycerol 3-phosphate + H2O | cytoplasm | - | - | -
trpG | chorismate + L-glutamine -> anthranilate + H(+) + L-glutamate + pyruvate | cytoplasm | - | - | -
ywiC | chorismate <-> prephenate-phe | cytoplasm | - | - | -
pheA | prephenate-phe <-> CO2 + H2O + phenylpyruvate | cytoplasm | - | - | -
pdc | phenylpyruvate -> CO2 + phenylacetaldehyde | cytoplasm | - | - | -
ywiC | chorismate <-> prephenate-tyr | cytoplasm | - | - | -
pabB | chorismate + L-glutamine -> L-glutamate + pyruvate + 4-aminobenzoate | cytoplasm | - | - | -
folP | 2-amino-4-hydroxy-6-hydroxymethyl-7,8-dihydropteridine diphosphate + 4-aminobenzoate -> dihydropteroate + diphosphate | cytoplasm | - | - | -
pabA | chorismate + L-glutamine -> L-glutamate + pyruvate + 4-aminobenzoate | cytoplasm | - | - | -
menF | chorismate <-> isochorismate | cytoplasm | - | - | -
c160s | acyl-[acp] + 14 H(+) + 7 malonyl-[acp] + 14 NADPH -> 7 acyl-carrier protein + 7 CO2 + 7 H2O + hexadecanoyl-[acp] + 14 NADP(+) | cytoplasm | - | - | -
c161s | acyl-[acp] + 13 H(+) + 7 malonyl-[acp] + 13 NADPH -> 7 acyl-carrier protein + 7 CO2 + 7 H2O + hexadecenoyl-[acp] + 13 NADP(+) | cytoplasm | - | - | -
c180s | acyl-[acp] + 16 H(+) + 8 malonyl-[acp] + 16 NADPH -> 8 acyl-carrier protein + 8 CO2 + 8 H2O + 16 NADP(+) + octadecanoyl-[acp] | cytoplasm | - | - | -
c181s | acyl-[acp] + 15 H(+) + 8 malonyl-[acp] + 15 NADPH -> 8 acyl-carrier protein + 8 CO2 + 8 H2O + 15 NADP(+) + octadecenoyl-[acp] | cytoplasm | - | - | -
d190s | octadecenoyl-[acp] -> 11,12-methylene-octadecanoyl-[acp] | cytoplasm | - | - | -
accB | acetyl-CoA + ATP + CO2 -> ADP + malonyl-CoA + phosphate | cytoplasm | - | - | -
accD | acetyl-CoA + ATP + CO2 -> ADP + malonyl-CoA + phosphate | cytoplasm | - | - | -
fadA | 2 acetyl-CoA <-> acetoacetyl-CoA + CoA | cytoplasm | - | - | -
hmcM | CoA + (S)-3-hydroxy-3-methylglutaryl-CoA <-> acetoacetyl-CoA + acetyl-CoA + H2O | cytoplasm | - | - | -
thgA | acetyl-CoA + beta-D-methylgalactoside -> CoA + 6-O-acetyl-beta-D-methylgalactoside | cytoplasm | - | - | -
thgA | acetyl-CoA + beta-D-phenylgalactoside -> CoA + 6-O-acetyl-beta-D-phenylgalactoside | cytoplasm | - | - | -
thgA | acetyl-CoA + beta-D-thiobutylgalactoside -> CoA + 6-O-acetyl-beta-D-thiobutylgalactoside | cytoplasm | - | - | -
thgA | acetyl-CoA + beta-D-thiomethylgalactoside -> 6-O-acetyl-beta-D-thiomethylgalactoside + CoA | cytoplasm | - | - | -
maa | acetyl-CoA + maltose <-> acetyl-maltose + CoA | cytoplasm | - | - | -
purD | ATP + glycine + 5-phospho-beta-D-ribosylamine <-> ADP + phosphate + 5'-phosphoribosylglycinamide | cytoplasm | - | - | -
ilvA | L-threonine -> NH3 + 2-oxobutanoate | cytoplasm | - | - | -
metA | L-homoserine + succinyl-CoA <-> CoA + O-succinyl-L-homoserine | cytoplasm | - | - | -
sdaA | L-serine -> NH3 + pyruvate | cytoplasm | - | - | -
trpB | indol + L-serine <-> H2O + L-tryptophan | cytoplasm | - | - | -
hisB | D-erythro-1-(imidazol-4-yl)glycerol 3-phosphate -> H2O + 3-(imidazol-4-yl)-2-oxopropyl phosphate | cytoplasm | - | - | -
purF | H2O + L-glutamine + 5-phospho-alpha-D-ribose 1-diphosphate -> diphosphate + L-glutamate + 5-phospho-beta-D-ribosylamine | cytoplasm | - | - | -
hprT | diphosphate + IMP <-> hypoxanthine + 5-phospho-alpha-D-ribose 1-diphosphate | cytoplasm | - | - | -
hpt | diphosphate + IMP <-> hypoxanthine + 5-phospho-alpha-D-ribose 1-diphosphate | cytoplasm | - | - | -
hprT | diphosphate + GMP <-> guanine + 5-phospho-alpha-D-ribose 1-diphosphate | cytoplasm | - | - | -
hpt | diphosphate + GMP <-> guanine + 5-phospho-alpha-D-ribose 1-diphosphate | cytoplasm | - | - | -
apt | adenine + 5-phospho-alpha-D-ribose 1-diphosphate <-> AMP + diphosphate | cytoplasm | - | - | -
unk | nicotinate + 5-phospho-alpha-D-ribose 1-diphosphate -> diphosphate + nicotinate ribonucleotide | cytoplasm | - | - | -
ylaE | ATP + nicotinate ribonucleotide <-> deamido-NAD(+) + diphosphate | cytoplasm | - | - | -
nadE | ATP + deamido-NAD(+) + H2O + L-glutamine -> AMP + diphosphate + L-glutamate + NAD(+) | cytoplasm | - | - | -
prsA | dATP + D-ribose 5-phosphate -> dAMP + 5-phospho-alpha-D-ribose 1-diphosphate | cytoplasm | - | - | -
adk | ATP + dAMP <-> ADP + dADP | cytoplasm | - | - | -
ADPk | ATP + dADP <-> ADP + dATP | cytoplasm | - | - | -
nucA | dAMP + H2O -> deoxyadenosine + phosphate | cytoplasm | - | - | -
dukB | ATP + deoxyadenosine -> ADP + dAMP | cytoplasm | - | - | -
dukA | ATP + deoxyadenosine -> ADP + dAMP | cytoplasm | - | - | -
add | deoxyadenosine + H2O -> deoxyinosine + NH3 | cytoplasm | - | - | -
unk | 4-methylthio 2-oxobutyrate -> CO2 + methional | cytoplasm | - | - | -
racD | L-aspartate <-> D-aspartate | cytoplasm | - | - | -
thrA | ATP + L-aspartate -> ADP + 4-phospho-L-aspartate | cytoplasm | - | - | -
pyrG | ATP + L-glutamine + UTP -> ADP + CTP + L-glutamate + phosphate | cytoplasm | - | - | -
CDPk | ATP + CDP <-> ADP + CTP | cytoplasm | - | - | -
nrdD | CTP + reduced thioredoxin -> dCTP + H2O + oxidized thioredoxin | cytoplasm | - | - | -
CDPk | ATP + dCDP <-> ADP + dCTP | cytoplasm | - | - | -
trxB2 | NADPH + oxidized thioredoxin -> NADP(+) + reduced thioredoxin | cytoplasm | - | - | -
unk | reduced thioredoxin + 3-phosphoadenylyl sulfate -> adenosine 3',5'-bisphosphate + H2SO3 + oxidized thioredoxin | cytoplasm | - | - | -
trxB1 | NADPH + oxidized thioredoxin -> NADP(+) + reduced thioredoxin | cytoplasm | - | - | -
nrdE | ADP + reduced thioredoxin -> dADP + H2O + oxidized thioredoxin | cytoplasm | - | - | -
nrdF | ADP + reduced thioredoxin -> dADP + H2O + oxidized thioredoxin | cytoplasm | - | - | -
nrdE | GDP + reduced thioredoxin -> dGDP + H2O + oxidized thioredoxin | cytoplasm | - | - | -
gmk | ATP + dGMP <-> ADP + dGDP | cytoplasm | - | - | -
GDPk | ATP + dGDP <-> ADP + dGTP | cytoplasm | - | - | -
nrdF | GDP + reduced thioredoxin -> dGDP + H2O + oxidized thioredoxin | cytoplasm | - | - | -
nrdD | ATP + reduced thioredoxin -> dATP + H2O + oxidized thioredoxin | cytoplasm | - | - | -
nrdD | GTP + reduced thioredoxin -> dGTP + H2O + oxidized thioredoxin | cytoplasm | - | - | -
nrdE | CDP + reduced thioredoxin -> dCDP + H2O + oxidized thioredoxin | cytoplasm | - | - | -
cmk | ATP + dCMP <-> ADP + dCDP | cytoplasm | - | - | -
nrdF | CDP + reduced thioredoxin -> dCDP + H2O + oxidized thioredoxin | cytoplasm | - | - | -
nrdE | reduced thioredoxin + UDP -> dUDP + H2O + oxidized thioredoxin | cytoplasm | - | - | -
tmk | ATP + dUMP <-> ADP + dUDP | cytoplasm | - | - | -
yeaB | ATP + dUMP <-> ADP + dUDP | cytoplasm | - | - | -
UDPk | ATP + dUDP -> ADP + dUTP | cytoplasm | - | - | -
dut | dUTP + H2O -> diphosphate + dUMP | cytoplasm | - | - | -
nucA | dUMP + H2O -> deoxyuridine + phosphate | cytoplasm | - | - | -
udk | ATP + deoxyuridine -> ADP + dUMP | cytoplasm | - | - | -
nrdF | reduced thioredoxin + UDP -> dUDP + H2O + oxidized thioredoxin | cytoplasm | - | - | -
nrdD | reduced thioredoxin + UTP -> dUTP + H2O + oxidized thioredoxin | cytoplasm | - | - | -
nrdE | CDP + reduced thioredoxin -> dCDP + H2O + oxidized thioredoxin | cytoplasm | - | - | -
nrdF | CDP + reduced thioredoxin -> dCDP + H2O + oxidized thioredoxin | cytoplasm | - | - | -
nrdE | reduced thioredoxin + UDP -> dUDP + H2O + oxidized thioredoxin | cytoplasm | - | - | -
nrdF | reduced thioredoxin + UDP -> dUDP + H2O + oxidized thioredoxin | cytoplasm | - | - | -
nrdD | CTP + reduced thioredoxin -> dCTP + H2O + oxidized thioredoxin | cytoplasm | - | - | -
nrdD | reduced thioredoxin + UTP -> dUTP + H2O + oxidized thioredoxin | cytoplasm | - | - | -
citE | citrate -> acetate + oxaloacetate | cytoplasm | - | - | -
aroF | D-erythrose 4-phosphate + H2O + phosphoenolpyruvate -> 2-dehydro-3-deoxy-D-arabino-heptonate 7-phosphate + phosphate | cytoplasm | - | - | -
aroB | 2-dehydro-3-deoxy-D-arabino-heptonate 7-phosphate -> phosphate + 3-dehydroquinate | cytoplasm | - | - | -
aroD | 3-dehydroquinate <-> H2O + 5-dehydroshikimate | cytoplasm | - | - | -
aroH | D-erythrose 4-phosphate + H2O + phosphoenolpyruvate -> 2-dehydro-3-deoxy-D-arabino-heptonate 7-phosphate + phosphate | cytoplasm | - | - | -
nucA | H2O + IMP -> inosine + phosphate | cytoplasm | - | - | -
gmk | ATP + GMP <-> ADP + GDP | cytoplasm | - | - | -
nucA | GMP + H2O -> guanosine + phosphate | cytoplasm | - | - | -
arcA | H2O + L-arginine -> L-citrulline + NH3 | cytoplasm | - | - | -
pfk | ATP + D-fructose 1-phosphate <-> ADP + D-fructose 1,6-bisphosphate | cytoplasm | - | - | -
femD | D-glucose 1-phosphate <-> D-glucose 6-phosphate | cytoplasm | - | - | -
trePP | phosphate + trehalose 6-phosphate <-> beta-D-glucose 1-phosphate + D-glucose 6-phosphate | cytoplasm | - | - | -
pgmB | beta-D-glucose 1-phosphate <-> beta-D-glucose 6-phosphate | cytoplasm | - | - | -
pgiA | D-glucose 6-phosphate <-> beta-D-glucose 6-phosphate | cytoplasm | - | - | -
xylM | D-glucose <-> beta-D-glucose | cytoplasm | - | - | -
bglA | H2O + salicin 6-phosphate -> beta-D-glucose 6-phosphate + 2-(hydroxymethyl)phenol | cytoplasm | - | - | -
bglA | arbutin 6-phosphate + H2O -> beta-D-glucose 6-phosphate + hydroquinone | cytoplasm | - | - | -
deoB | 2-deoxy-D-ribose 1-phosphate <-> 2-deoxy-D-ribose 5-phosphate | cytoplasm | - | - | -
rbsK | ATP + D-ribose -> ADP + D-ribose 5-phosphate | cytoplasm | - | - | -
gntK | ATP + D-gluconate -> 6-phospho-D-gluconate + ADP | cytoplasm | - | - | -
noxC | H(+) + NADH + 0.5 O2 -> H2O + NAD(+) | cytoplasm | - | - | -
noxD | H(+) + NADH + 0.5 O2 -> H2O + NAD(+) | cytoplasm | - | - | -
noxE | H(+) + NADH + 0.5 O2 -> H2O + NAD(+) | cytoplasm | - | - | -
noxA | H(+) + NADH + O2 -> H2O2 + NAD(+) | cytoplasm | - | - | -
noxB | H(+) + NADH + O2 -> H2O2 + NAD(+) | cytoplasm | - | - | -
DIPHOS | diphosphate -> 2 phosphate | cytoplasm | - | - | -
uxaC | D-glucuronate <-> D-fructuronate | cytoplasm | - | - | -
uxaC | D-galacturonate <-> D-tagaturonate | cytoplasm | - | - | -
lacZ | lactose -> D-galactose + D-glucose | cytoplasm | - | - | -
galM | D-galactose <-> beta-D-galactose | cytoplasm | - | - | -
galK | ATP + D-galactose -> ADP + alpha-D-galactose 1-phosphate | cytoplasm | - | - | -
galT | alpha-D-galactose 1-phosphate + UTP -> diphosphate + UDP-galactose | cytoplasm | - | - | -
galE | UDP-galactose <-> UDP-glucose | cytoplasm | - | - | -
ycbD | UDP-galactose <-> UDP-glucose | cytoplasm | - | - | -
hasC | D-glucose 1-phosphate + UTP <-> diphosphate + UDP-glucose | cytoplasm | - | - | -
lacG | lactose 6-phosphate -> D-galactose 6-phosphate + D-glucose | cytoplasm | - | - | -
unk | D-galactose 6-phosphate <-> D-tagatose 6-phosphate | cytoplasm | - | - | -
lacC | ATP + D-tagatose 6-phosphate <-> ADP + D-tagatose 1,6-bisphosphate | cytoplasm | - | - | -
xynB | 1,4-beta-D-xylan + H2O <-> 2 D-xylose | cytoplasm | - | - | -
xylM | D-xylose <-> beta-D-xylose | cytoplasm | - | - | -
xylA | D-xylose -> D-xylulose | cytoplasm | - | - | -
xylB | ATP + D-xylulose -> ADP + D-xylulose 5-phosphate | cytoplasm | - | - | -
xynB | H2O + xylobiose <-> 2 D-xylose | cytoplasm | - | - | -
unk | ATP + GTP + sulfate -> adenylyl sulfate + diphosphate + GDP + phosphate | cytoplasm | - | - | -
unk | adenylyl sulfate + ATP -> ADP + 3-phosphoadenylyl sulfate | cytoplasm | - | - | -
leuC | H2O + 2-isopropylmaleate <-> 3-isopropylmalate | cytoplasm | - | - | -
adk | AMP + ATP <-> 2 ADP | cytoplasm | - | - | -
GDPk | ATP + GDP <-> ADP + GTP | cytoplasm | - | - | -
UDPk | ATP + UDP <-> ADP + UTP | cytoplasm | - | - | -
cmk | ATP + CMP <-> ADP + CDP | cytoplasm | - | - | -
nucA | AMP + H2O -> adenosine + phosphate | cytoplasm | - | - | -
nucA | CMP + H2O -> cytidine + phosphate | cytoplasm | - | - | -
udk | ATP + cytidine -> ADP + CMP | cytoplasm | - | - | -
cdd | cytidine + H2O -> NH3 + uridine | cytoplasm | - | - | -
bglS | gentobiose + H2O -> 2 beta-D-glucose | cytoplasm | - | - | -
bglS | cellobiose + H2O -> 2 beta-D-glucose | cytoplasm | - | - | -
agl | H2O + sucrose -> D-fructose + D-glucose | cytoplasm | - | - | -
amyY | amylose + H2O -> maltose | cytoplasm | - | - | -
xylM | maltose <-> beta-maltose | cytoplasm | - | - | -
mapA | maltose + phosphate -> beta-D-glucose 1-phosphate + D-glucose | cytoplasm | - | - | -
agl | H2O + maltose -> 2 D-glucose | cytoplasm | - | - | -
amyY | glycogen + H2O -> maltose | cytoplasm | - | - | -
mvaA | 2 H(+) + 2 NADPH + (S)-3-hydroxy-3-methylglutaryl-CoA -> CoA + 2 NADP(+) + (R)-mevalonate | cytoplasm | - | - | -
yeaG | ATP + (R)-mevalonate -> ADP + (R)-5-phosphomevalonate | cytoplasm | - | - | -
yebA | ATP + (R)-5-phosphomevalonate -> ADP + (R)-5-diphosphomevalonate | cytoplasm | - | - | -
yeaH | ATP + (R)-5-diphosphomevalonate -> ADP + CO2 + isopentenyl diphosphate + phosphate | cytoplasm | - | - | -
yebB | isopentenyl diphosphate <-> dimethylallyl diphosphate | cytoplasm | - | - | -
ispA | dimethylallyl diphosphate + isopentenyl diphosphate -> diphosphate + geranyl diphosphate | cytoplasm | - | - | -
ispA | geranyl diphosphate + isopentenyl diphosphate -> diphosphate + trans,trans-farnesyl diphosphate | cytoplasm | - | - | -
uppS | 8 isopentenyl diphosphate + trans,trans-farnesyl diphosphate -> 8 diphosphate + undecaprenyl diphosphate | cytoplasm | - | - | -
ispB | 4 isopentenyl diphosphate + trans,trans-farnesyl diphosphate -> 4 diphosphate + trans-heptaprenyl diphosphate | cytoplasm | - | - | -
preA | 4 isopentenyl diphosphate + trans,trans-farnesyl diphosphate -> 4 diphosphate + trans-heptaprenyl diphosphate | cytoplasm | - | - | -
thiD | ATP + 4-amino-2-methyl-5-phosphomethylpyrimidine -> ADP + 4-amino-2-methyl-5-diphosphomethylpyrimidine | cytoplasm | - | - | -
thiE | 4-amino-2-methyl-5-diphosphomethylpyrimidine + 4-methyl-5-(2- phosphoethyl)-thiazole -> diphosphate + thiamin monophosphate | cytoplasm | - | - | -
thiD | ATP + 4-amino-2-methyl-5-phosphomethylpyrimidine -> ADP + 4-amino-2-methyl-5-diphosphomethylpyrimidine | cytoplasm | - | - | -
thiM | ATP + 4-methyl-5-(2-hydroxyethyl)-thiazole -> ADP + 4-methyl-5-(2- phosphoethyl)-thiazole | cytoplasm | - | - | -
ribA | GTP + 3 H2O -> diphosphate + formate + 2,5-diamino-6-hydroxy-4-(5-phosphoribosylamino)pyrimidine | cytoplasm | - | - | -
ribG | H2O + 2,5-diamino-6-hydroxy-4-(5-phosphoribosylamino)pyrimidine -> NH3 + 5-amino-6-(5-phosphoribosylamino)uracil | cytoplasm | - | - | -
ribG | H(+) + NADPH + 5-amino-6-(5-phosphoribosylamino)uracil -> NADP(+) + 5-amino-6-(5-phosphoribitylamino)uracil | cytoplasm | - | - | -
ribB | 4-(1-D-ribitylamino)-5-amino-2,6-dihydroxypyrimidine + 5-amino-6-(5-phosphoribitylamino)uracil -> phosphate + 2 6,7-dimethyl-8-(1-D-ribityl)lumazine | cytoplasm | - | - | -
ribH | 2 6,7-dimethyl-8-(1-D-ribityl)lumazine -> riboflavin + 4-(1-D-ribitylamino)-5-amino-2,6-dihydroxypyrimidine | cytoplasm | - | - | -
ribC | ATP + riboflavin -> ADP + FMN | cytoplasm | - | - | -
ribC | ATP + FMN -> diphosphate + FAD | cytoplasm | - | - | -
unk | ATP + D-ribose + nicotinamide -> ADP + H2O + nicotinamide ribonucleotide | cytoplasm | - | - | -
ylaE | ATP + nicotinamide ribonucleotide -> diphosphate + NAD(+) | cytoplasm | - | - | -
unk | H2O + nicotinamide -> NH3 + nicotinate | cytoplasm | - | - | -
coaA | ATP + pantothenate -> ADP + pantetheine 4'-phosphate | cytoplasm | - | - | -
folE | GTP + 2 H2O -> formate + 2-amino-4-hydroxy-6-(erythro-1,2,3-trihydroxypropyl)dihydropteridine triphosphate | cytoplasm | - | - | -
unk | 3 H2O + 2-amino-4-hydroxy-6-(erythro-1,2,3-trihydroxypropyl)dihydropteridine triphosphate -> 2-amino-4-hydroxy-6-(erythro-1,2,3-trihydroxypropyl)dihydropteridine + 3 phosphate | cytoplasm | - | - | -
folB | 2-amino-4-hydroxy-6-(erythro-1,2,3-trihydroxypropyl)dihydropteridine -> glycolaldehyde + 2-amino-4-hydroxy-6-hydroxymethyl-7,8-dihydropteridine | cytoplasm | - | - | -
folE | ATP + 2-amino-4-hydroxy-6-hydroxymethyl-7,8-dihydropteridine -> AMP + 2-amino-4-hydroxy-6-hydroxymethyl-7,8-dihydropteridine diphosphate | cytoplasm | - | - | -
bglH | cellobiose + H2O -> 2 beta-D-glucose | cytoplasm | - | - | -
bglH | H2O + p-Nitrophenyl-beta-D-glucopyranoside -> beta-D-glucose + p-nitrophenol | cytoplasm | - | - | -
yseE | O2 + 2 2-nitropropane -> 2 acetone + 2 nitrite | cytoplasm | - | - | -
yseE | O2 + 2 2-nitro-1-butanol -> 2 nitrite + 2 1-hydroxy-butane-2-one | cytoplasm | - | - | -
yseE | O2 + 3-nitro-2-butanol -> 2 nitrite + 2 3-hydroxy-butane-2-one | cytoplasm | - | - | -
pcaC | 4-carboxymuconolactone -> CO2 + 5-oxo-4,5-dihydrofuran-2-acetate | cytoplasm | - | - | -
sodA | 2 H(+) + 2 superoxide -> H2O2 + O2 | cytoplasm | - | - | -
xylH | 2-oxo-4-hexenediote <-> 2-oxo-3-hexenodiote | cytoplasm | - | - | -
ATPp | ATP -> ADP + phosphate | cytoplasm | - | - | -
ATPm | ATP -> ADP + phosphate | cytoplasm | - | - | -
dukB | ATP + deoxyguanosine -> ADP + dGMP | cytoplasm | - | - | -
nucA | dGMP + H2O -> deoxyguanosine + phosphate | cytoplasm | - | - | -
dukA | ATP + deoxyguanosine -> ADP + dGMP | cytoplasm | - | - | -
dcdA | dCMP + H2O -> dUMP + NH3 | cytoplasm | - | - | -
udk | ATP + deoxycytidine -> ADP + dCMP | cytoplasm | - | - | -
nucA | dCMP + H2O -> deoxycytidine + phosphate | cytoplasm | - | - | -
cdd | deoxycytidine + H2O -> deoxyuridine + NH3 | cytoplasm | - | - | -
gshR | NADPH + oxidized glutathione -> 2 glutathione + NADP(+) | cytoplasm | - | - | -
gpo | 2 glutathione + H2O2 -> 2 H2O + oxidized glutathione | cytoplasm | - | - | -